N(7)-methylguanine-tRNA biosynthesis in Staphylococcus epidermidis (strain ATCC 12228 / FDA PCI 1200)

Class: tRNA modification

Member: tRNA (guanine-N(7)-)-methyltransferase, gene trmB (SE_1421), UniProt Q8CS43, EC 2.1.1.33
  guanosine(46) in tRNA + S-adenosyl-L-methionine = N(7)-methylguanosine(46) in tRNA + S-adenosyl-L-homocysteine [RHEA:42708]
  Evidence for the pathway: by sequence model
